Caption: Comparison of key proteins in the fatty acid synthesis pathway between SJ and XE cultivars at different berry developmental stages. The pattern under each enzyme is representative of the ratio of the protein content between SJ and XE cultivars. Left: XE 30 DAF/SJ 30 DAF, middle XE 50 DAF/SJ 50 DAF, right: XE 70 DAF/SJ 70 DAF. This graph was modified from a KEGG map (ko00061) []
Paper: Identification of the key flavonoid and lipid synthesis proteins in the pulp of two sea buckthorn cultivars at different developmental stages. Wei Du, et al. BMC Plant Biol. 2022;22:299. PMC9205118, F7
Pathway figure: Identification of the key flavonoid and lipid synthesis proteins in the pulp of two sea buckthorn cultivars at different developmental stages
